Possible Homo sapiens genes, matched automatically to the figure's text: TP53, UBQLN4, RNF114

Caption: Ubqln4 functions as a tumor suppressor by regulating p21. Ubqln4 can activate p53, which results in induction of p21. In addition, Ubqln4 can also interact with and suppress RNF114, an E3 ligase of p21, which inhibits p21 degradation via the proteasomal pathway. The activation of p21 through different mechanistic pathways ultimately induces cell cycle arrest and/or cell senescence
Paper: The UbL-UBA Ubiquilin4 protein functions as a tumor suppressor in gastric cancer by p53-dependent and p53-independent regulation of p21. Shengkai Huang, et al. Cell Death Differ. 2019 Mar;26(3):516-530. PMC6370890, F7
Pathway figure: Ubqln4 functions as a tumor suppressor by regulating p21
